Relations of Homo sapiens MIR6516 in Comparative Toxicogenomics Database, through Pathway Commons

MIR6516 is affected by decabromodiphenyl ether [PMID 34166751].